# C1x-C2x:*-*:C1x+C1y-C2x+C1y; C1x-C2x:*-*:C1x+C5x-C2x+C5x
KEGG reaction class RC00921 (atom-type changes at the reaction centre, the different atoms and the matched atoms)

## Substrate-product pairs
  (9S,13S,15Z)-12-Oxophyto-10,15-dienoate / (9S,13S,15Z)-12-Oxo-10,11-dihydrophyto-15-enoate
  4-Oxocyclohexanecarboxylate / 4-Oxocyclohex-2-ene-1-carboxylate
  (9R,13R)-12-Oxo-phytodienoic acid / 8-[(1R,2R)-3-Oxo-2-{(Z)-pent-2-enyl}cyclopentyl]octanoate
  Aclacinomycin A / Aclacinomycin Y
  4-Oxocyclohex-2-ene-1-carboxylate / 4-Oxocyclohex-2,5-dienecarboxylate

## Reactions
  (9S,13S,15Z)-12-Oxo-10,11-dihydrophyto-15-enoate + NADP+ <=> (9S,13S,15Z)-12-Oxophyto-10,15-dienoate + NADPH + H+ (R03401)
  Aclacinomycin A + Oxygen <=> Aclacinomycin Y + Hydrogen peroxide (R09335)
  8-[(1R,2R)-3-Oxo-2-{(Z)-pent-2-enyl}cyclopentyl]octanoate + NADP+ <=> (9R,13R)-12-Oxo-phytodienoic acid + NADPH + H+ (R12992)
  4-Oxocyclohexanecarboxylate + Oxygen <=> 4-Oxocyclohex-2-ene-1-carboxylate + Hydrogen peroxide (R13285)
  4-Oxocyclohex-2-ene-1-carboxylate <=> 4-Oxocyclohex-2,5-dienecarboxylate (R13325)

## Pathways
  Benzoate degradation (rn00362)
  alpha-Linolenic acid metabolism (rn00592)
  Biosynthesis of type II polyketide products (rn01057)
  Metabolic pathways (rn01100)
  Biosynthesis of secondary metabolites (rn01110)
  Microbial metabolism in diverse environments (rn01120)

## Orthologs
  12-oxophytodienoic acid reductase [EC:1.3.1.42] (K05894)
  aclacinomycin-N/aclacinomycin-A oxidase [EC:1.1.3.45 1.3.3.14] (K15949)
  4-oxocyclohexanecarboxylate 2-dehydrogenase [EC:1.17.3.5] (K27500)
  4-oxocyclohex-2-ene-1-carboxylate desaturase (K27674)
